BMP7: innate immunity interactions
Curated in InnateDB. Organism: Homo sapiens.

BMP7 interacts with ACTN4 (physical association). two hybrid, PMID 25416956
BMP7 interacts with Acvr2a (physical association). surface plasmon resonance, PMID 16672363
BMP7 interacts with BMPR2 (physical association). solid phase assay, PMID 18342887; surface plasmon resonance, PMID 18342887; coimmunoprecipitation, PMID 7644468; affinity chromatography technology, PMID 7791754; affinity chromatography technology, PMID 7644468
BMP7 interacts with KRTAP10-3 (physical association). two hybrid, PMID 25416956
BMP7 interacts with KRTAP10-5 (physical association). two hybrid, PMID 25416956
BMP7 interacts with KRTAP10-7 (physical association). two hybrid, PMID 25416956
BMP7 interacts with KRTAP10-8 (physical association). two hybrid, PMID 25416956
BMP7 interacts with KRTAP5-9 (physical association). two hybrid, PMID 25416956
BMP7 interacts with NOTCH2NL (physical association). two hybrid, PMID 25416956
BMP7 interacts with TRIM27 (physical association). two hybrid, PMID 25416956
E2F1 interacts with BMP7 (physical association; BMP7 dna). chromatin immunoprecipitation assay, epithelial cell, breast adenocarcinoma cell line, PMID 21310950
MTUS2 interacts with BMP7 (physical association). two hybrid, PMID 21516116; two hybrid, PMID 25416956